Reaction catalysed:
- an anthocyanidin 3-O-beta-D-glucoside + UDP-alpha-D-glucose = an anthocyanidin 3-O-sophoroside + UDP + 2 H(+)
Rhea reactions: an anthocyanidin 3-O-beta-D-glucoside + UDP-alpha-D-glucose = an anthocyanidin 3-O-sophoroside + UDP + 2 H(+) (RHEA:35419)
Pathways recorded on its proteins:
- Pigment biosynthesis; anthocyanin biosynthesis (2)

Swiss-Prot proteins (2 in 2 organisms):
- Ipomoea nil (Japanese morning glory) (Pharbitis nil): 3GGT (Q53UH4)
- Ipomoea purpurea (Common morning glory) (Pharbitis purpurea): 3GGT (Q53UH5)

This is EC 2.4.1.297, anthocyanidin 3-O-glucoside 2''-O-glucosyltransferase.
Class: Transferases (EC 2.-.-.-) > Glycosyltransferases (EC 2.4.-.-) > Hexosyltransferases (EC 2.4.1.-)
Comments:
- Isolated from Ipomoea nil (Japanese morning glory).
